microRNA: mmu-miR-340-3p
Species: Mus musculus
Database: miRTarBase
Content: experimentally tested microRNA to target interactions; genes are those of the organism named

Weak evidence from HITS-CLIP, PMID 21258322 (4):
Soat1 Trappc13 Uba1 Xkr8

Weak evidence from HITS-CLIP, PMID 23597149 (1):
- Rimoc1 (RAB7A interacting MON1-CCZ1 complex subunit 1)
